chitin deacetylation

Organisms with evidence: Saccharomyces cerevisiae, Colletotrichum lindemuthianum, Homo sapiens, Cupriavidus necator, Escherichia coli str. K-12 substr. MG1655, Mycobacterium tuberculosis H37Rv, Saccharolobus solfataricus P2, Arabidopsis thaliana, Ascaris suum, Lacticaseibacillus casei
Source: MetaCyc

Identifier: PWY-7118
Pathway class: Chitin Degradation
Linked pathways: pyruvate -> pyruvate fermentation to ethanol II
Expected taxonomic range: Opisthokonta

Reactions in order:
1. chitin + H2O => chitosan + acetate (EC 3.5.1.41; CHITIN-DEACETYLASE-RXN)
   enzyme: chitin deacetylase [Saccharomyces cerevisiae], encoded by CDA1 (YLR307W), CDA2 (YLR308W)
   enzyme: chitin deacetylase [Glomerella lindemuthiana], encoded by cda (Q6DWK3); cofactors: Zn2+; located in extracellular space
2. coenzyme A + acetate + ATP <=> acetyl-CoA + diphosphate + AMP (EC 6.2.1.1; ACETATE--COA-LIGASE-RXN)
   enzyme: acetyl-coA synthetase [Homo sapiens], encoded by ACAS2 (Q9NR19); inhibited by propanoate (competitive), acetoacetate (competitive); located in cytosol
   enzyme: acetyl CoA synthetase [Saccharomyces cerevisiae], encoded by ACS1 (YAL054C), ACS2 (YLR153C)
   enzyme: acetate:CoA ligase (AMP-forming) [Cupriavidus necator], encoded by acsA (H16_A2525); activated by 3-hydroxypropanoate (allosteric)
   enzyme: acetyl-CoA synthetase (AMP-forming) [Escherichia coli], encoded by acs (b4069); cofactors: Mg2+; located in cytosol
3. acetyl-CoA + H2O + glyoxylate => H+ + (S)-malate + coenzyme A (EC 2.3.3.9; MALSYN-RXN)
   enzyme: malate synthase A [Escherichia coli], encoded by aceB (b4014); cofactors: Mg2+; inhibited by pyruvate (competitive), oxalate (competitive); located in cytosol
   enzyme: malate synthase, gene not recorded
   enzyme: Malate synthase G GlcB [Mycobacterium tuberculosis], encoded by glcB (Rv1837c); located in inner membrane (sensu Actinobacteria), cytosol, cell wall (sensu Actinobacteria), extracellular space
   enzyme: malate synthase [Sulfolobus solfataricus], encoded by SSO1334 (Q97YI7)
   enzyme: malate synthase G [Escherichia coli], encoded by glcB (b2976); cofactors: Mg2+; inhibited by pyruvate, glycolate (competitive), oxalate (competitive); located in cytosol
   enzyme: malate synthase [Mycobacterium tuberculosis], encoded by glcB (Rv1837c); cofactors: Mn2+, Mg2+; inhibited by 3-bromopyruvate, (S)-malate, oxalate, phosphoenolpyruvate; located in inner membrane (sensu Actinobacteria), cytosol, cell wall (sensu Actinobacteria), extracellular space
   enzyme: malate synthase [Arabidopsis thaliana], encoded by MLS (At5g03860)
   enzyme: malate synthase [Saccharomyces cerevisiae], encoded by DAL7 (YIR031C), MLS1 (YNL117W)
   enzyme: malate synthase [Homo sapiens], encoded by CLYBL (Q8N0X4); cofactors: Mg2+
4. (S)-malate + NAD+ => pyruvate + CO2 + NADH (EC 1.1.1.38; 1.1.1.39-RXN)
   enzyme: malic enzyme (NAD), gene not recorded; cofactors: Mn2+; activated by acetyl-CoA, coenzyme A
   enzyme: NAD+-dependent malate dehydrogenase [Ascaris suum], encoded by M81055 (P27443); cofactors: Mn2+, Mg2+; activated by fumarate, oxalate; inhibited by Cd2+, diethylpyrocarbonate, diacetyl, 4,4'-dithiodipyridine, N-ethylmaleimide, 5,5'-dithio-bis-2-nitrobenzoate, oxalate
   enzyme: malate dehydrogenase, NAD-requiring [Escherichia coli], encoded by maeA (b1479); cofactors: Mn2+; activated by L-aspartate (allosteric); inhibited by coenzyme A (allosteric), NAD+ (uncompetitive), ATP, (S)-malate (uncompetitive), oxaloacetate, acetyl-CoA (allosteric); located in cytosol
   enzyme: malic enzyme (NAD), gene not recorded
   enzyme: malate dehydrogenase [Saccharomyces cerevisiae], encoded by MAE1 (YKL029C)
   enzyme: malate dehydrogenase (oxaloacetate-decarboxylating) [Lactobacillus casei], encoded by maeE

Genes (19): CDA1, cda, CDA2, ACAS2, ACS1, ACS2, acsA, acs, aceB, glcB, SSO1334, MLS, DAL7, MLS1, CLYBL, M81055, maeA, MAE1, maeE
